Organism: Homo sapiens
Source: CellChatDB, pathway

Members (4):
1. HRH1, HRH2, HRH3, HRH4

Category: Histamine